Pathway figure: UBE2M-mediated neddylation of MKK7 upregulates EGR1 to inhibit melanoma proliferation
Paper: UBE2M inhibits neoplastic cell proliferation via MKK7–JNK–EGR1 axis in melanoma. Linlin Xu, et al. J Transl Med. 2026;24(NA). PMC12797833, F6
Automatic matches of the figure's words to Homo sapiens gene names (unchecked): UBE2M, EGR1, CCND2

Caption: UBE2M-mediated neddylation of MKK7 upregulates EGR1 to inhibit melanoma proliferation. UBE2M mediates MKK7 neddylation in melanoma cells, reducing its ubiquitination and proteasomal degradation, thereby increasing MKK7 protein levels. Elevated MKK7 phosphorylation promotes JNK activation in the MAPK pathway, leading to enhanced transcription and expression of EGR1. EGR1 subsequently represses CCND2 expression, resulting in inhibited melanoma cell proliferation
